inotodiol
Homo sapiens, Comparative Toxicogenomics Database, MeSH C517091

Inotodiol results in increased expression of mRNA:
- COL1A2, HAS2, HAS3 (PMID 37628993)

Inotodiol results in increased expression of protein:
- BAX, TP53 (PMID 21359924)

Inotodiol results in decreased expression of protein:
- BCL2 (PMID 21359924)

Inotodiol results in decreased expression of mRNA:
- MKI67 (PMID 21359924)

Interactions in context:
- inotodiol inhibits the reaction [Hydrogen Peroxide results in increased expression of CDKN1A mRNA] (PMID 35759867)
- inotodiol inhibits the reaction [Hydrogen Peroxide results in increased expression of CDKN2A mRNA] (PMID 35759867)
- inotodiol inhibits the reaction [Poly I-C results in increased expression of and results in increased phosphorylation of CHUK protein] (PMID 37886743)
- inotodiol inhibits the reaction [TNF protein results in increased expression of CXCL8 mRNA] (PMID 37628993)
- inotodiol inhibits the reaction [Hydrogen Peroxide results in increased expression of FOXO3 mRNA] (PMID 35759867)
- inotodiol inhibits the reaction [TNF protein results in increased expression of HYAL3 mRNA] (PMID 37628993)
- inotodiol inhibits the reaction [Hydrogen Peroxide results in increased expression of IL1B mRNA] (PMID 35759867)
- inotodiol inhibits the reaction [Poly I-C results in increased expression of IL1B mRNA] (PMID 37886743)
- inotodiol inhibits the reaction [Poly I-C results in increased secretion of IL1B protein] (PMID 37886743)
- inotodiol inhibits the reaction [TNF protein results in increased expression of IL1B mRNA] (PMID 37628993)
- inotodiol inhibits the reaction [Hydrogen Peroxide results in increased expression of IL6 mRNA] (PMID 35759867)
- inotodiol inhibits the reaction [Poly I-C results in increased expression of IL6 mRNA] (PMID 37886743)
- inotodiol inhibits the reaction [Poly I-C results in increased secretion of IL6 protein] (PMID 37886743)
- inotodiol inhibits the reaction [TNF protein results in increased expression of IL6 mRNA] (PMID 37628993)
- inotodiol inhibits the reaction [Hydrogen Peroxide results in increased expression of and results in increased phosphorylation of MAPK1 protein] (PMID 35759867)
- inotodiol inhibits the reaction [Hydrogen Peroxide results in increased expression of and results in increased phosphorylation of MAPK3 protein] (PMID 35759867)
- inotodiol inhibits the reaction [Hydrogen Peroxide results in increased expression of and results in increased phosphorylation of MAPK8 protein] (PMID 35759867)
- inotodiol inhibits the reaction [Poly I-C results in increased expression of and results in increased phosphorylation of MAPK8 protein] (PMID 37886743)
- inotodiol inhibits the reaction [Hydrogen Peroxide results in increased expression of NOX5 protein] (PMID 35759867)
- inotodiol inhibits the reaction [Hydrogen Peroxide results in increased expression of PTGS2 mRNA] (PMID 35759867)
- inotodiol inhibits the reaction [Hydrogen Peroxide results in increased expression of and results in increased phosphorylation of RELA protein] (PMID 35759867)
- inotodiol inhibits the reaction [Hydrogen Peroxide results in increased expression of TNF mRNA] (PMID 35759867)
- inotodiol inhibits the reaction [Poly I-C results in increased expression of TNF mRNA] (PMID 37886743)
- inotodiol inhibits the reaction [Poly I-C results in increased secretion of TNF protein] (PMID 37886743)
- inotodiol inhibits the reaction [Hydrogen Peroxide results in increased expression of TP53 mRNA] (PMID 35759867)

Effects on cell and tissue processes:
- inotodiol inhibits the reaction [[Hydrogen Peroxide affects cellular response to oxidative stress] which results in increased abundance of Nitric Oxide], in Skin, Fibroblasts, Cells, Cultured (PMID 35759867)
- inotodiol inhibits the reaction [[Hydrogen Peroxide affects cellular response to oxidative stress] which results in increased abundance of Reactive Oxygen Species], in Skin, Fibroblasts, Cells, Cultured (PMID 35759867)
- inotodiol results in increased negative regulation of cell population proliferation, in Lung, A549 Cells (PMID 21359924)
- inotodiol inhibits the reaction [Hydrogen Peroxide results in increased oxidative stress-induced premature senescence], in Skin, Fibroblasts, Cells, Cultured (PMID 35759867)
- inotodiol results in increased positive regulation of apoptotic process, in Lung, A549 Cells (PMID 21359924)
